RHEA:66784: N-acetyl-beta-D-muramate-(1->4)-N-acetyl-D-glucosamine(out) + N(pros)-phospho-L-histidyl-[protein] = 6-phospho-N-acetyl-beta-D-muramate-(1->4)-N-acetyl-D-glucosamine(in) + L-histidyl-[protein]

Left side:
- N-acetyl-beta-D-muramate-(1->4)-N-acetyl-D-glucosamine [β-D-MurNAc-(1→4)-D-GlcNAc(1−)] (outside): CHEBI:167476; formula C19H31N2O13, charge -1; SMILES CC(=O)N[C@H]1[C@H](O[C@H]2[C@H](O)[C@@H](NC(C)=O)C(O)O[C@@H]2CO)O[C@H](CO)[C@@H](O)[C@@H]1O[C@H](C)C(=O)[O-]
- N(pros)-phospho-L-histidyl-[protein]: GENERIC:9746; reactive part N(pros)-phospho-L-histidine residue (CHEBI:64837)
Right side:
- 6-phospho-N-acetyl-beta-D-muramate-(1->4)-N-acetyl-D-glucosamine [6-phospho-β-D-MurNAc-(1→4)-D-GlcNAc(3−)] (inside): CHEBI:167477; formula C19H30N2O16P, charge -3; SMILES CC(=O)N[C@H]1[C@H](O[C@H]2[C@H](O)[C@@H](NC(C)=O)C(O)O[C@@H]2CO)O[C@H](COP(=O)([O-])[O-])[C@@H](O)[C@@H]1O[C@H](C)C(=O)[O-]
- L-histidyl-[protein]: GENERIC:9745; reactive part L-histidine residue (CHEBI:29979)
Reaction SMILES (left to right): CC(=O)N[C@H]1[C@H](O[C@H]2[C@H](O)[C@@H](NC(C)=O)C(O)O[C@@H]2CO)O[C@H](CO)[C@@H](O)[C@@H]1O[C@H](C)C(=O)[O-].*N[C@@H](CC1=CN=CN1P(=O)([O-])[O-])C(*)=O>>CC(=O)N[C@H]1[C@H](O[C@H]2[C@H](O)[C@@H](NC(C)=O)C(O)O[C@@H]2CO)O[C@H](COP(=O)([O-])[O-])[C@@H](O)[C@@H]1O[C@H](C)C(=O)[O-].*N[C@@H](CC1=CNC=N1)C(*)=O
Status: approved, transport across a membrane, chemically balanced.

Enzymes curated in Swiss-Prot (13 proteins, 13 organisms):
- Staphylococcus aureus (strain COL): SACOL0178, PTS system MurNAc-GlcNAc-specific EIIBC component (Q5HJI0; physiological direction left-to-right; by similarity)
- Staphylococcus aureus (strain MRSA252): SAR0193, PTS system MurNAc-GlcNAc-specific EIIBC component (Q6GKB4; physiological direction left-to-right; by similarity)
- Staphylococcus aureus (strain MSSA476): SAS0167, PTS system MurNAc-GlcNAc-specific EIIBC component (Q6GCT4; physiological direction left-to-right; by similarity)
- Staphylococcus aureus (strain MW2): MW0166, PTS system MurNAc-GlcNAc-specific EIIBC component (Q7A1Y1; physiological direction left-to-right; by similarity)
- Staphylococcus aureus (strain Mu50 / ATCC 700699): SAV0192, PTS system MurNAc-GlcNAc-specific EIIBC component (Q99X29; physiological direction left-to-right; by similarity)
- Staphylococcus aureus (strain N315): SA0186, PTS system MurNAc-GlcNAc-specific EIIBC component (Q7A804; physiological direction left-to-right; by similarity)
- Staphylococcus aureus (strain NCTC 8325 / PS 47): SAOUHSC_00158, PTS system MurNAc-GlcNAc-specific EIIBC component (Q2G1G5; physiological direction left-to-right; by similarity)
- Staphylococcus aureus (strain USA300): murP, PTS system MurNAc-GlcNAc-specific EIIBC component (Q2FK70; physiological direction left-to-right; curator inference; PMID:30524387)
- Staphylococcus aureus (strain bovine RF122 / ET3-1): SAB0132, PTS system MurNAc-GlcNAc-specific EIIBC component (Q2YV12; physiological direction left-to-right; by similarity)
- Staphylococcus epidermidis (strain ATCC 12228 / FDA PCI 1200): SE_1890, PTS system MurNAc-GlcNAc-specific EIIBC component (Q8CNB2; physiological direction left-to-right; by similarity)
- Staphylococcus epidermidis (strain ATCC 35984 / DSM 28319 / BCRC 17069 / CCUG 31568 / BM 3577 / RP62A): SERP1900, PTS system MurNAc-GlcNAc-specific EIIBC component (Q5HLT2; physiological direction left-to-right; by similarity)
- Staphylococcus haemolyticus (strain JCSC1435): SH0741, PTS system MurNAc-GlcNAc-specific EIIBC component (Q4L8H5; physiological direction left-to-right; by similarity)
- Staphylococcus saprophyticus subsp. saprophyticus (strain ATCC 15305 / DSM 20229 / NCIMB 8711 / NCTC 7292 / S-41): SSP0594, PTS system MurNAc-GlcNAc-specific EIIBC component (Q49ZN7; physiological direction left-to-right; by similarity)

Literature: PMID:30524387
